Curated chemical-gene interactions, Comparative Toxicogenomics Database
Organism: Rattus norvegicus

The compound binds to protein:
- Trpv1 (PMID 30496739)

The compound results in decreased activity of protein:
- Trpv4 (PMID 20064552)

Interactions in context:
- the compound inhibits the reaction [APP protein modified form results in increased uptake of Calcium] (PMID 24457011)
- the compound inhibits the reaction [Cadmium Compounds results in increased expression of ATG5 protein] (PMID 34308505)
- the compound inhibits the reaction [Cadmium Compounds results in increased expression of ATG7 protein] (PMID 34308505)
- the compound inhibits the reaction [Dronabinol affects the secretion of CALCA protein] (PMID 17828286)
- the compound inhibits the reaction [3,5-dihydroxyphenylglycine results in increased activity of GRM1 protein] (PMID 14622174)
- the compound inhibits the reaction [[3,5-dihydroxyphenylglycine results in increased activity of GRM1 protein] which results in increased abundance of Calcium] (PMID 14622174)
- the compound inhibits the reaction [INS protein results in increased uptake of cobaltous chloride] (PMID 14622148)
- the compound inhibits the reaction [Cadmium Compounds results in increased lipidation of MAP1LC3B protein] (PMID 34308505)
- the compound inhibits the reaction [Phenylephrine results in increased phosphorylation of and results in increased activity of MAPK1 protein] (PMID 16513848)
- the compound inhibits the reaction [Phenylephrine results in increased phosphorylation of and results in increased activity of MAPK3 protein] (PMID 16513848)
- the compound inhibits the reaction [Phenylephrine results in decreased expression of MFN2 protein] (PMID 20886221)
- the compound inhibits the reaction [Phenylephrine results in increased expression of NPPA mRNA] (PMID 20886221)
- the compound inhibits the reaction [[Capsaicin results in increased activity of TRPV1 protein] which results in increased uptake of Calcium] (PMID 23264033)
- the compound inhibits the reaction [[Capsaicin results in increased activity of TRPV1 protein] which results in increased uptake of Cobalt] (PMID 23264033)
- the compound inhibits the reaction [Lidocaine results in increased activity of TRPV1 protein] (PMID 18172555)
- the compound inhibits the reaction [Tetradecanoylphorbol Acetate results in increased activity of TRPV1 protein] (PMID 11140687)
- the compound inhibits the reaction [[carvacrol binds to and results in increased activity of TRPV3 protein] which results in increased transport of Calcium] (PMID 20086034)
- [the compound results in decreased activity of TRPV4 protein] which results in decreased susceptibility to Buthionine Sulfoximine (PMID 20064552)

Effects on cell and tissue processes:
- the compound results in increased cardiac muscle contraction, in Heart (PMID 1703601)
- the compound inhibits the reaction [[APP protein modified form co-treated with Buthionine Sulfoximine] results in increased cell death], in Hippocampus (PMID 24457011)
- the compound promotes the reaction [[methylmercuric chloride affects cellular calcium ion homeostasis] which results in increased abundance of Calcium], in Cerebral Cortex, Neurons, Cells, Cultured, Cytosol (PMID 35678294)
- the compound inhibits the reaction [[methylmercuric chloride affects mitochondrial calcium ion homeostasis] which results in increased abundance of Calcium], in Cerebral Cortex, Neurons, Cells, Cultured, Mitochondria (PMID 35678294)
- the compound inhibits the reaction [Capsaicin results in increased negative regulation of response to ethanol], in Stomach (PMID 24337826)
- the compound inhibits the reaction [geraniol results in increased negative regulation of response to ethanol], in Stomach (PMID 24337826)
- the compound inhibits the reaction [Cadmium Compounds results in increased positive regulation of autophagy], in PC12 Cells (PMID 34308505)
- the compound inhibits the reaction [Cadmium Compounds results in increased positive regulation of autophagy], in Cerebral Cortex, Neurons, Cells, Cultured (PMID 34308505)
- the compound inhibits the reaction [Cadmium Compounds results in increased positive regulation of calcium import into the mitochondrion], in PC12 Cells (PMID 34308505)
- the compound inhibits the reaction [Cadmium Compounds results in increased positive regulation of calcium import into the mitochondrion], in Cerebral Cortex, Neurons, Cells, Cultured (PMID 34308505)
- the compound inhibits the reaction [Phenylephrine results in increased positive regulation of cell growth], in Heart Ventricles, Myocytes, Cardiac, Cells, Cultured (PMID 20886221)
- the compound inhibits the reaction [Cadmium Compounds results in increased positive regulation of cytosolic calcium ion concentration], in PC12 Cells (PMID 34308505)
- the compound inhibits the reaction [Cadmium Compounds results in increased positive regulation of cytosolic calcium ion concentration], in Cerebral Cortex, Neurons, Cells, Cultured (PMID 34308505)
- the compound inhibits the reaction [Pyruvaldehyde affects regulation of heart contraction], in Heart (PMID 38555048)
- the compound inhibits the reaction [Calcium promotes the reaction [[Myristic Acid co-treated with Glutamic Acid co-treated with malic acid] affects regulation of mitochondrial membrane potential]], in Muscle, Skeletal, Mitochondria (PMID 31629068)
- the compound inhibits the reaction [Nicotine results in increased vasodilation], in Mesenteric Arteries (PMID 15249421)

Compound: Ruthenium Red (MeSH D012430)
